Odad4 (MGI:MGI:1921657)
GO-CAM causal activity model. Organism: Mus musculus.

Annotated activities:
- Odad4 acts causally upstream of or within epithelial cilium movement involved in determination of left/right asymmetry (occurs in node) [mutant phenotype: PMID 27486780]
- Odad4 acts causally upstream of or within outer dynein arm assembly (occurs in tracheal epithelial cell; occurs in trachea) [mutant phenotype: PMID 27486780]
- Odad4 acts causally upstream of or within epithelial cilium movement involved in determination of left/right asymmetry (occurs in embryo) [mutant phenotype: PMID 27486780]
- Odad4 acts causally upstream of or within lung development (occurs in embryo) [mutant phenotype: PMID 27486780]
- Odad4 has no recorded molecular function [no data found: GO_REF:0000015]
- Odad4 acts causally upstream of or within cerebrospinal fluid circulation (occurs in brain ventricle) [mutant phenotype: PMID 27486780]
- Odad4 acts causally upstream of or within heart development (occurs in embryo) [mutant phenotype: PMID 27486780]
- Odad4 acts causally upstream of or within outer dynein arm assembly (occurs in multiciliated epithelial cell; occurs in oviduct) [mutant phenotype: PMID 27486780]
- Odad4 acts causally upstream of or within brain development [mutant phenotype: PMID 27486780]
Other statements:
- Odad4 (located in 9+0 motile cilium (part of node)) [direct assay: PMID 33347437]
- Odad4 (located in 9+2 motile cilium (part of multiciliated epithelial cell; part of trachea epithelium)) [direct assay: PMID 33347437]
- Odad4 (located in 9+2 motile cilium (part of oviduct; part of multiciliated epithelial cell)) [direct assay: PMID 27486780]
- Odad4 (located in 9+2 motile cilium (part of tracheal epithelial cell; part of trachea)) [direct assay: PMID 27486780]
- Odad4 (located in axoneme (part of node; part of 9+0 motile cilium)) [direct assay: PMID 33347437]
- Odad4 (located in axoneme (part of trachea epithelium; part of 9+2 motile cilium; part of multiciliated epithelial cell)) [direct assay: PMID 33347437]